2-HADNT O-glucoside (cpd22683) in ModelSEED biochemistry

formula C13H17N3O10, charge 0, mass 375.0; SMILES Cc1c(NOC2O[C@H](CO)[C@@H](O)[C@H](O)[C@H]2O)cc([N+](=O)[O-])cc1[N+](=O)[O-]; InChIKey FDHKZWGRIMCNIS-HENWMNBSSA-N

Synonyms: 2-hydroxylamino-4,6-dinitrotoluene-O-glucoside

MetaCyc CPD-10448

Formed in:
- 2-Hydroxylamino-4,6-dinitrotoluene + UDP-GLUCOSE => UDP + H+ + 2-HADNT O-glucoside (rxn25802)
- UDP-glucose + 2-Hydroxylamino-4,6-dinitrotoluene => UDP + H+ + 2-HADNT O-glucoside (rxn41146)